MNXR168624: reaction in the MetaNetX namespace

Reaction: a 1-acyl-sn-glycero-3-phosphocholine (MNXM1108002) + an N-acyl-1,2-diacyl-sn-glycero-3-phosphoethanolamine (MNXM739009) = a 1,2-diacyl-sn-glycero-3-phosphoethanolamine (MNXM1108118) + a 1,2-diacyl-sn-glycero-3-phosphocholine (MNXM1364390)
Not balanced or not checked.
Compounds:
- a 1-acyl-sn-glycero-3-phosphocholine (MNXM1108002; chebi:58168), C9H19NO7P*, charge 0, SMILES [*]C(=O)OC[C@@H](O)COP(=O)([O-])OCC[N+](C)(C)C
- an N-acyl-1,2-diacyl-sn-glycero-3-phosphoethanolamine (MNXM739009; chebi:62537), C8H10NO9P*3, charge -1, SMILES [*]C(=O)NCCOP(=O)([O-])OC[C@@H](COC([*])=O)OC([*])=O
- a 1,2-diacyl-sn-glycero-3-phosphoethanolamine (MNXM1108118; chebi:64612), C7H12NO8P*2, charge 0, SMILES [*]C(=O)OC[C@H](COP(=O)([O-])OCC[NH3+])OC([*])=O
- a 1,2-diacyl-sn-glycero-3-phosphocholine (MNXM1364390; chebi:57643), C10H18NO8P*2, charge 0, SMILES [*]C(=O)OC[C@H](COP(=O)([O-])OCC[N+](C)(C)C)OC([*])=O

The same reaction in each source database:
- Rhea 45192: a 1,2-diacyl-sn-glycero-3-phosphoethanolamine + a 1,2-diacyl-sn-glycero-3-phosphocholine = an N-acyl-1,2-diacyl-sn-glycero-3-phosphoethanolamine + a 1-acyl-sn-glycero-3-phosphocholine + H(+)
